A compound

Properties:
  Formula: C9H9NO4
  Exact mass: 195.0532
  Mol weight: 195.17

Reactions:
  Dopaquinone <=> this compound (R02962)
  L-Dopachrome + 3,4-Dihydroxy-L-phenylalanine <=> this compound + Dopaquinone (R03672)
  5,6-Dihydroxyindole + CO2 <=> this compound (R04885, EC 4.1.1.-)
  this compound + UDP-glucose <=> cyclo-Dopa 5-O-glucoside + UDP (R08816, EC 2.4.1.-)
  this compound + Betalamic acid <=> Betanidin + H2O (R08821)
  3,4-Dihydroxy-L-phenylalanine + NADPH + Oxygen + H+ <=> this compound + NADP+ + 2 H2O (R13032, EC 1.14.-.-)

Pathways:
  Tyrosine metabolism (map00350)
  Betalain biosynthesis (map00965)
  Metabolic pathways (map01100)
  Biosynthesis of secondary metabolites (map01110)

Modules:
  Betacyanin biosynthesis, L-tyrosine => amaranthin (M00961)

This compound is 2-Carboxy-2,3-dihydro-5,6-dihydroxyindole.
KEGG compound C05604
Also called: Leucodopachrome; cyclo-Dopa

Cross-references:
  CAS: 18766-67-1
  PubChem: 7927
  ChEBI: 28365 60872
  NIKKAJI: J260.088I
